Reaction: 3-(3,4-dihydroxyphenyl)propanoyl-CoA:NAD+,ferredoxin oxidoreductase
KEGG reaction R11674

## Equation
Dihydrocaffeoyl-CoA + 2 NAD+ + 2 Reduced ferredoxin <=> Caffeoyl-CoA + 2 NADH + 2 Oxidized ferredoxin

## Compounds
  NAD+ (C00003, C21H28N7O14P2)
  NADH (C00004, C21H29N7O14P2)
  Reduced ferredoxin (C00138)
  Oxidized ferredoxin (C00139)
  Caffeoyl-CoA (C00323, C30H42N7O19P3S)
  Dihydrocaffeoyl-CoA (C21175, C30H44N7O19P3S)

## Substrate-product pairs
  Caffeoyl-CoA / Dihydrocaffeoyl-CoA (RC01235)

## Enzymes
  caffeoyl-CoA reductase (EC 1.3.1.108)
